RHEA:31139: (2R)-2,3-dihydroxy-3-methylbutanoate + NADP(+) = 3-hydroxy-3-methyl-2-oxobutanoate + NADPH + H(+)

Left side:
- (2R)-2,3-dihydroxy-3-methylbutanoate [(R)-2,3-dihydroxy-3-methylbutanoate]: CHEBI:49072; formula C5H9O4, charge -1; SMILES CC(C)(O)[C@@H](O)C(=O)[O-]
- NADP(+) [NADP(3−)]: CHEBI:58349; formula C21H25N7O17P3, charge -3; SMILES NC(=O)c1ccc[n+]([C@@H]2O[C@H](COP(=O)([O-])OP(=O)([O-])OC[C@H]3O[C@@H](n4cnc5c(N)ncnc54)[C@H](OP(=O)([O-])[O-])[C@@H]3O)[C@@H](O)[C@H]2O)c1
Right side:
- 3-hydroxy-3-methyl-2-oxobutanoate: CHEBI:11812; formula C5H7O4, charge -1; SMILES CC(C)(O)C(=O)C(=O)[O-]
- NADPH [NADPH(4−)]: CHEBI:57783; formula C21H26N7O17P3, charge -4; SMILES NC(=O)C1=CN([C@@H]2O[C@H](COP(=O)([O-])OP(=O)([O-])OC[C@H]3O[C@@H](n4cnc5c(N)ncnc54)[C@H](OP(=O)([O-])[O-])[C@@H]3O)[C@@H](O)[C@H]2O)C=CC1
- H(+) [hydron]: CHEBI:15378; formula H, charge 1; SMILES [H+]
Reaction SMILES (left to right): CC(C)(O)[C@@H](O)C(=O)[O-].NC(=O)C1=CC=C[N+]([C@@H]2O[C@H](COP(=O)([O-])OP(=O)([O-])OC[C@H]3O[C@@H](N4C=NC5=C4N=CN=C5N)[C@H](OP(=O)([O-])[O-])[C@@H]3O)[C@@H](O)[C@H]2O)=C1>>CC(C)(O)C(=O)C(=O)[O-].NC(=O)C1=CN([C@@H]2O[C@H](COP(=O)([O-])OP(=O)([O-])OC[C@H]3O[C@@H](N4C=NC5=C4N=CN=C5N)[C@H](OP(=O)([O-])[O-])[C@@H]3O)[C@@H](O)[C@H]2O)C=CC1.[H+]
Status: approved, chemically balanced.
Cross-references: KEGG R04440
